akap95 role in mitosis and chromosome dynamics
Signed pathway graph from BioCarta. Organism: Homo sapiens.

M phase of mitotic cell cycle activates or gives rise to (+) PKA catalytic beta/PKA catalytic gamma/PKA regulatory type II alpha/PKA regulatory type II beta/PKA non-catalytic gamma/Eg7/Histone H3/Akap95; DDX5; Condensin; PKAc/RII-alpha/TII-beta
M phase of mitotic cell cycle promotes (+) mitotic chromosome decondensation (process); mitotic chromosome condensation (process)
CDC2/cyclin B activates or gives rise to (+) Condensin; PKAc/RII-alpha/TII-beta
G1 phase of mitotic cell cycle activates or gives rise to (+) DDX5
PPP2R5D activates or gives rise to (+) PKA catalytic beta/PKA catalytic gamma/PKA regulatory type II alpha/PKA regulatory type II beta/PKA non-catalytic gamma/Eg7/Histone H3/Akap95
PPYR1 activates or gives rise to (+) PKA catalytic beta/PKA catalytic gamma/PKA regulatory type II alpha/PKA regulatory type II beta/PKA non-catalytic gamma/Eg7/Histone H3/Akap95
PKA catalytic beta/PKA catalytic gamma/PKA regulatory type II alpha/PKA regulatory type II beta/PKA non-catalytic gamma/Eg7/Histone H3/Akap95 promotes (+) mitotic chromosome decondensation (process)
PKAc/RII-alpha/TII-beta is a complex of M phase of mitotic cell cycle, PKA catalytic beta/PKA catalytic gamma/PKA regulatory type II alpha/PKA regulatory type II beta/PKA non-catalytic gamma/Eg7/Histone H3/Akap95
Condensin is a complex of PKA catalytic beta/PKA catalytic gamma/PKA regulatory type II alpha/PKA regulatory type II beta/PKA non-catalytic gamma/Eg7/Histone H3/Akap95
Histone H3 is released or formed from PKA catalytic beta/PKA catalytic gamma/PKA regulatory type II alpha/PKA regulatory type II beta/PKA non-catalytic gamma/Eg7/Histone H3/Akap95
AKAP8 is released or formed from PKA catalytic beta/PKA catalytic gamma/PKA regulatory type II alpha/PKA regulatory type II beta/PKA non-catalytic gamma/Eg7/Histone H3/Akap95
PKA catalytic beta/PKA catalytic gamma/PKA regulatory type II alpha/PKA regulatory type II beta/PKA non-catalytic gamma/Eg7/Histone H3 (+)/Akap95 is a complex of M phase of mitotic cell cycle, AKAP8, Histone H3, Condensin, PKAc/RII-alpha/TII-beta
PKA catalytic beta/PKA catalytic gamma/PKA regulatory type II alpha/PKA regulatory type II beta/PKA non-catalytic gamma/Eg7/Histone H3 (+)/Akap95 activates or gives rise to (+) PKA catalytic beta/PKA catalytic gamma/PKA regulatory type II alpha/PKA regulatory type II beta/PKA non-catalytic gamma/Eg7/Histone H3/Akap95
PKA catalytic beta/PKA catalytic gamma/PKA regulatory type II alpha/PKA regulatory type II beta/PKA non-catalytic gamma/Eg7/Histone H3 (+)/Akap95 promotes (+) mitotic chromosome condensation (process)

Genes (3): AKAP8, DDX5, PPP2R5D